Mimiviridae putative endonuclease 4
KEGG ortholog K27534

Functional classification:
- KEGG Orthology (KO) > Not Included in Pathway or Brite > Unclassified: genetic information processing > Viral proteins
